PTEN Loss of Function in Cancer

Organism: Homo sapiens
Source: Reactome R-HSA-5674404

Loss-of-function mutations affecting the phosphatase domain of PTEN are frequently found in sporadic cancers (Kong et al. 1997, Lee et al. 1999, Han et al. 2000), as well as in PTEN hamartoma tumor syndromes (PHTS) (Marsh et al. 1998). PTEN can also be inactivated by gene deletion or epigenetic silencing, or indirectly by overexpression of microRNAs that target PTEN mRNA (Huse et al. 2009). Cells with deficient PTEN function have increased levels of PIP3, and therefore increased AKT activity. For a recent review, please refer to Hollander et al. 2011.
PMID: 10555148, 19487573, 9326929, 21430697, 10866302, 9467011

Part of: PI3K/AKT Signaling in Cancer

Steps:

Reaction 1: PTEN cancer mutants do not dephosphorylate PIP3
Failed reaction: it does not take place, and no products form. Normal inputs: PIP3 [plasma membrane] + H2O [cytosol]
Defective catalyst: PTEN Mutants [cytosol], lacking its normal phosphatidylinositol-3,4,5-trisphosphate 3-phosphatase activity (EC 3.1.3.67)
One of the functions of PTEN is to act as a phosphoinositide phosphatase that catalyzes dephosphorylation of PIP3 into PIP2. PTEN thus reduces the amount of available PIP3, counteracting PI3K activity and downregulating AKT signaling. PTEN is frequently targeted by loss of function mutations in cancer and in familial cancer syndromes known as PTHS (PTEN hamartoma tumor syndromes, a collection of diseases including Cowden syndrome, Bannayan-Riley-Ruvalcaba syndrome, and Lhermitte-Duclos disease). Some PTEN loss-of-function variants are also found in autism spectrum disorder patients. For a recent review of PTEN involvement in cancer, please refer to Hollander et al. 2011.
The majority of missense mutations that impair phosphoinositide phosphatase activity of PTEN cluster in exon 5 of PTEN gene and result in substitution of amino acid residues in the catalytic cleft of the phosphatase domain. Arginine at position 130 is the most frequently substituted PTEN residue in cancer. R130 of human PTEN is the last arginine residue in the conserved H-C-K/R-A-G-K-G-R sequence (corresponding to HCXXGXXR motif of protein tyrosine phosphatases) in the catalytic cleft of the PTEN phosphatase domain and is essential for catalysis (Barford et al. 1994, Lee et al. 1999). PTEN R130 substitution mutants show markedly decreased phosphoinositide phosphatase activity (Han et al. 2000, Koul et al. 2002) and are frequently found in endometrial carcinoma (Kong et al. 1997, Konopka et al. 2007). The cysteine residue at position 124 (C124) of human PTEN, in the conserved H-C-K/R-A-G-K-G-R sequence, 'attacks' the phosphate group of a substrate and forms a thio-phosphate intermediate during the dephosphorylation reaction (Guan and Dixon 1991, Barford et al. 1994, Lee et al. 1999). Therefore, substitution of this critical C124 abolishes PTEN phosphatase activity (Han et al. 2000, Koul et al. 2002). Substitution of histidine H123 in the conserved H-C-K/R-A-G-K-G-R sequence also impairs PTEN phosphatase activity (Lee et al. 1999).
Missense mutations also target amino acid residues in the N-terminal phosphatase domain that are outside the catalytic cleft. Substitution of histidine at position 93 affects the conserved WPD loop of the phosphatase domain of PTEN, and PTEN H93 mutants show low phosphoinositide phosphatase activity (Lee et al. 1999). Serine residue S170 and histidine residue H173 participate in the formation of hydrogen bonds between the N-terminal phosphatase domain of PTEN and the C-terminal membrane-binding C2 domain (Lee et al. 1999). H173, and to a lesser extent S170, are targeted by missense mutations in cancer, and substitution mutants have impaired phosphoinositide phosphatase activity (Han et al. 2000).
Missense mutations also occur in the C2 domain of PTEN. The C2 domain is implicated in membrane binding and localization of PTEN, but also in PTEN roles unrelated to its phosphoinositide phosphatase function (Raftopoulou et al. 2004). Since the roles of these C2 domain PTEN mutants in cancer have not been clarified, these variants will be annotated when more information becomes available.
Besides missense mutations, nonsense mutations that result in PTEN protein truncation are also frequently found in cancer samples. The three residues most frequently targeted by nonsense mutations are R130, R233 and R335. While R130* mutation directly affects the phosphatase domain of PTEN, R233* and R335* affect the C2 domain. PTEN 130*, PTEN R233* and PTEN R335* mutants have not been functionally studied, but it was shown that comparable PTEN truncation mutants generated by directed mutagenesis, PTEN-254 and PTEN-342, were unstable when expressed in human cells and had severely diminished phosphatase activity in vitro (Georgescu et al. 1999).
Cancer-derived PTEN truncation mutants whose phosphatase domain (amino acid residues 14-185) is absent or partially truncated are annotated as truncation mutant set members (PTEN E7*, PTEN R11*, PTEN K13*, PTEN Q17*, PTEN E18*, PTEN G20*, PTEN L23*, PTEN Y27*, PTEN E40*, PTEN E43*, PTEN Y46*, PTEN S59*, PTEN K62*, PTEN Y65*, PTEN Y68*, PTEN E73*, PTEN R84*, PTEN Y88*, PTEN E91*, PTEN Q97*, PTEN E99*, PTEN C105*, PTEN Q110*, PTEN W111*, PTEN E114*, PTEN K125*, PTEN G127*, PTEN K128*, PTEN G129*, PTEN R130*, PTEN Y138*, PTEN L139*, PTEN L146*, PTEN K147*, PTEN Q149*, PTEN E150*, PTEN E157*, PTEN K163*, PTEN G165*, PTEN Q171*, PTEN Y174*, PTEN Y176*, PTEN Y177*, PTEN Y178*, PTEN Y180*, PTEN L182*).
Cancer-derived PTEN truncation mutants whose phosphatase domain is intact but whose C2 tensin-type domain (amino acids 190-350), responsible for interaction with membrane phospholipids and for the overall protein conformation (Lee et al. 1999), is missing or partially truncated are annotated as truncation mutant set candidates (PTEN R189*, PTEN G209*, PTEN C211*, PTEN Q214*, PTEN C218*, PTEN Q219*, PTEN K221*, PTEN Y225*, PTEN S229*, PTEN G230*, PTEN R233*, PTEN E235*, PTEN Y240*, PTEN E242*, PTEN Q245*, PTEN L247*, PTEN C250*, PTEN E256*, PTEN Q261*, PTEN K263*, PTEN W274*, PTEN E284*, PTEN S287*, PTEN E288*, PTEN E291*, PTEN G293*, PTEN C296*, PTEN Q298*, PTEN E299*, PTEN E307*, PTEN E314*, PTEN L320*, PTEN K330*, PTEN K332*, PTEN R335*, PTEN Y336*, PTEN K344*, PTEN Y346*).
In cancer, PTEN is also frequently inactivated by genomic deletions and loss of heterozygosity (LOH) affecting chromosome band 10q23 or by epigenetic silencing (reviewed by Hollander et al. 2011).
Where:
  PIP3 = 1-phosphatidyl-1D-myo-inositol 3,4,5-trisphosphate(7-)
  PTEN Mutants = any of PTEN Phosphatase Domain Missense Mutants, PTEN Truncation Mutants
  PTEN Phosphatase Domain Missense Mutants = any of PTEN R130G, PTEN R130Q, PTEN R130L, PTEN C124S, PTEN C124R, PTEN R173H, PTEN R173C, PTEN R173P, PTEN S170N, PTEN S170R, PTEN H123Y, PTEN G129E, PTEN G129R, PTEN H93Y, PTEN H93A, PTEN H93R, PTEN H93D, PTEN H93Q, PTEN R130P, PTEN C124F, PTEN C124Y, PTEN S170I, PTEN S170G, PTEN G129V
  PTEN Truncation Mutants = any of PTEN E7*, PTEN R11*, PTEN K13*, PTEN Q17*, PTEN E18*, PTEN G20*, PTEN L23*, PTEN Y27*, PTEN E40*, PTEN E43*, PTEN Y46*, PTEN S59*, PTEN K62*, PTEN Y65*, PTEN Y68*, PTEN E73*, PTEN R84*, PTEN Y88*, PTEN E91*, PTEN Q97*, PTEN E99*, PTEN C105*, PTEN Q110*, PTEN E114*, PTEN K125*, PTEN G127*, PTEN K128*, PTEN G129*, PTEN R130*, PTEN L139*, PTEN L146*, PTEN K147*, PTEN Q149*, PTEN E150*, PTEN E157*, PTEN K163*, PTEN G165*, PTEN Q171*, PTEN L182*, PTEN W111*, PTEN Y138*, PTEN Y174*, PTEN Y176*, PTEN Y177*, PTEN Y178*, PTEN Y180*, PTEN R189*, PTEN G209*, PTEN C211*, PTEN Q214*, PTEN C218*, PTEN Q219*, PTEN K221*, PTEN Y225*, PTEN S229*, PTEN G230*, PTEN R233*, PTEN E235*, PTEN Y240*, PTEN E242*, PTEN Q245*, PTEN L247*, PTEN C250*, PTEN E256*, PTEN Q261*, PTEN K263*, PTEN W274*, PTEN E284*, PTEN S287*, PTEN E288*, PTEN E291*, PTEN G293*, PTEN C296*, PTEN Q298*, PTEN E299*, PTEN E307*, PTEN E314*, PTEN L320*, PTEN K330*, PTEN K332*, PTEN R335*, PTEN Y336*, PTEN K344*, PTEN Y346*
PMID: 10555148, 11948419, 1654322, 14976311, 9326929, 21430697, 17219201, 10468583, 10866302, 8128219

Participating genes (1): PTEN